BCHE
Organism: Homo sapiens
Identifier: P06276
Protein name: Cholinesterase

Regulation collected from pathway and interaction resources:
HIPK2 (Homeodomain-interacting protein kinase 2) inhibits BCHE [SIGNOR; PMID 25210797]
Signalling regulators without a cited paper, each inhibits BCHE: ACHE [Wang]
Small molecules without a cited paper, each acts on BCHE: 444795, 449171, 60838 [CancerDrugsDB]
Binding partners, no direction known: BCHE [DIP, HINT, HPRD, IntAct, Lit-BM-17; PMID 17660298, 21059932, 10529218, 12130740, 17768338, 19368529, 21505234, 22726956, 25226236, 26116179, 27405689, 27908752, 28000737, 29077024, 29186056, 30031971, 30538207, 31914836, 33356266, 20883446]; COLQ [BioGRID, HPRD; PMID 10529218]

Intercellular roles and location: extracellular, intracellular, receptor, secreted, transmembrane